Relations of Homo sapiens DOCK9 in NCI Pathway Interaction Database, through Pathway Commons
These relations were computed from reaction records, so a cited paper may support only one of the underlying steps.

DOCK9 changes the state of CDC42 [PMID 1429634, 1439791, 1956381, 7479768, 7721814, 7753201 and 121 more].